EC 6.3.3.5: O-ureido-D-serine cyclo-ligase (BRENDA)
Reaction: O-ureido-D-serine + ATP + H2O = D-cycloserine + CO2 + NH3 + ADP + phosphate
Class: Ligases > Forming carbon-nitrogen bonds > Cyclo-ligases
Synonyms: DcsG
BRENDA pathways: D-cycloserine biosynthesis
MetaCyc pathways: D-cycloserine biosynthesis

Protein in Streptomyces lavendulae: dcsG (D2Z030) [Kumagai 2010, Uda 2013, Kumagai 2015]; dcsG (D2Z030) (ATP-grasp superfamily enzyme) [Matoba 2020]
Natural substrates and products in Streptomyces lavendulae: O-ureido-D-serine + ATP + H2O -> D-cycloserine + CO2 + ammonia + ADP + phosphate (the enzyme is involved in the biosynthesis of the antituberculosis antibiotic D-cycloserine) [Uda 2013]; O-ureido-D-serine + ATP + H2O -> D-cycloserine + CO2 + NH3 + ADP + phosphate [Matoba 2020]
Substrates and products in Streptomyces lavendulae: O-ureido-D-serine + ATP + H2O -> D-cycloserine + CO2 + ammonia + ADP + phosphate (O-ureido-D-serine i.e. (2R)-2-amino-3-[(carbamoylamino)oxy]propanoate) [Kumagai 2010]; beta-aminooxy-D-alanine + ATP + H2O -> D-cycloserine + ? [Uda 2013]; D-2,4-diaminobutyrate + ATP + H2O -> ? [Uda 2013]; D-homocysteine + ATP + H2O -> ? [Uda 2013]; D-homoserine + ATP + H2O -> ? [Uda 2013]; D-ornithine + ATP + H2O -> ? [Uda 2013]; O-ureido-D-serine + ATP + H2O -> D-cycloserine + CO2 + ammonia + ADP + phosphate (O-ureido-D-serine i.e. (2R)-2-amino-3-[(carbamoylamino)oxy]propanoate. No activity with O-ureido-L-serine) [Uda 2013]; O-ureido-D-serine + ATP + H2O -> D-cycloserine + CO2 + NH3 + ADP + phosphate [Matoba 2020]
Metals and ions in Streptomyces lavendulae: Mg2+ (required) [Uda 2013]
KM in Streptomyces lavendulae: 0.023 mM for ATP (pH 8.0, 30°C, cosubstrate: D-homocysteine) [Uda 2013]; 0.037 mM for ATP (pH 8.0, 30°C, cosubstrate: beta-aminooxy-D-alanine) [Uda 2013]; 0.045 mM for ATP (pH 8.0, 30°C, cosubstrate: D-2,4-diaminobutyrate) [Uda 2013]; 0.045 mM for ATP (pH 8.0, 30°C, cosubstrate: D-ornithine) [Uda 2013]; 0.054 mM for ATP (pH 8.0, 30°C, cosubstrate: D-homoserine) [Uda 2013]; 0.073 mM for ATP (pH 8.0, 30°C, cosubstrate: O-ureido-D-serine) [Uda 2013]; 10 mM for O-ureido-D-serine (pH 8.0, 30°C) [Uda 2013]; 19 mM for D-homocysteine (pH 8.0, 30°C) [Uda 2013]
kcat in Streptomyces lavendulae: 860 s-1 for D-homocysteine (pH 8.0, 30°C) [Uda 2013]; 2200 s-1 for O-ureido-D-serine (pH 8.0, 30°C) [Uda 2013]
kcat/KM in Streptomyces lavendulae: 0.67 mM-1 s-1 for D-ornithine (pH 8.0, 30°C) [Uda 2013]; 2.1 mM-1 s-1 for D-2,4-diaminobutyrate (pH 8.0, 30°C) [Uda 2013]; 6.1 mM-1 s-1 for D-homoserine (pH 8.0, 30°C) [Uda 2013]; 14 mM-1 s-1 for beta-aminooxy-D-alanine (pH 8.0, 30°C) [Uda 2013]; 45 mM-1 s-1 for D-homocysteine (pH 8.0, 30°C) [Uda 2013]; 210 mM-1 s-1 for O-ureido-D-serine (pH 8.0, 30°C) [Uda 2013]
Function in Streptomyces lavendulae: physiological function DcsG catalyzes specifically the generation of an intramolecular covalent bond [Matoba 2020]
Variants in Streptomyces lavendulae: C142A mutation reduces the activity of the three substrates investigated by 25% to 60% [Matoba 2020]; E271A mutation reduces the activity of the three substrates investigated by more than 95% [Matoba 2020]; E271Q mutation reduces the activity of the three substrates investigated by more than 95% [Matoba 2020]; K202A mutation reduces the activity of the three substrates investigated by more than 95% [Matoba 2020]; P215A mutation reduces the activity of the three substrates investigated by about 90% [Matoba 2020]; R220A mutation reduces the activity of the three substrates investigated by about 90% [Matoba 2020]; R254A mutation reduces the activity of the three substrates investigated by more than 95% [Matoba 2020]; S276A mutation reduces the activity of the three substrates investigated by 50 to 90% [Matoba 2020]; W57A mutation reduces the activity of the three substrates investigated by more than 95% [Matoba 2020]; Y143A mutation reduces the activity of the three substrates investigated by 70 to 95% [Matoba 2020]
Subunits in Streptomyces lavendulae: monomer (1 * 34000, calculated from sequence) [Uda 2013]
Molecular weight in Streptomyces lavendulae: 26000 Da (gel filtration) [Uda 2013]; 34000 Da (1 * 34000, calculated from sequence) [Uda 2013]
pH optimum in Streptomyces lavendulae: 8 [Uda 2013]
Temperature optimum in Streptomyces lavendulae: 30 °C (assay at) [Uda 2013]
Crystal structure in Streptomyces lavendulae: structure of DcsG in a complex with ADP and Mg2+ [Matoba 2020]
Cloning in Streptomyces lavendulae: C-terminally His6-tagged enzyme is overexpression in Escherichia coli [Uda 2013]
Application in Streptomyces lavendulae: synthesis (expression of four D-cycloserine biosynthetic genes (dcsC, dcsD, dcsE, and dcsG) in tandem in Escherichia coli. In presence of L-serine and hydroxyurea, D-cycloserine is produced. Coexpression of gene DcsJ and optimization of conditions results in production of 0.98 mM D-cycloserine) [Kumagai 2015]
Names used in Streptomyces lavendulae: DcsG [Kumagai 2010, Uda 2013, Kumagai 2015, Matoba 2020]

Protein in Streptomyces lavendulae ATCC 11924: dcsG (D2Z030) [Kumagai 2010, Uda 2013, Kumagai 2015]
Natural substrates and products in Streptomyces lavendulae ATCC 11924: O-ureido-D-serine + ATP + H2O -> D-cycloserine + CO2 + ammonia + ADP + phosphate (the enzyme is involved in the biosynthesis of the antituberculosis antibiotic D-cycloserine) [Uda 2013]
Substrates and products in Streptomyces lavendulae ATCC 11924: O-ureido-D-serine + ATP + H2O -> D-cycloserine + CO2 + ammonia + ADP + phosphate (O-ureido-D-serine i.e. (2R)-2-amino-3-[(carbamoylamino)oxy]propanoate) [Kumagai 2010]; beta-aminooxy-D-alanine + ATP + H2O -> D-cycloserine + ? [Uda 2013]; D-2,4-diaminobutyrate + ATP + H2O -> ? [Uda 2013]; D-homocysteine + ATP + H2O -> ? [Uda 2013]; O-ureido-D-serine + ATP + H2O -> D-cycloserine + CO2 + ammonia + ADP + phosphate (O-ureido-D-serine i.e. (2R)-2-amino-3-[(carbamoylamino)oxy]propanoate. No activity with O-ureido-L-serine) [Uda 2013]

References:
[Kumagai 2010] Kumagai, T.; Koyama, Y.; Oda, K.; Noda, M.; Matoba, Y.; Sugiyama, M. Molecular cloning and heterologous expression of a biosynthetic gene cluster for the antitubercular agent D-cycloserine produced by Streptomyces lavendulae (2010), Antimicrob. Agents Chemother., 54, 1132-1139.
[Uda 2013] Uda, N.; Matoba, Y.; Kumagai, T.; Oda, K.; Noda, M.; Sugiyama, M . Establishment of an in vitro D-cycloserine-synthesizing system by using O-ureido-L-serine synthase and D-cycloserine synthetase found in the biosynthetic pathway (2013), Antimicrob. Agents Chemother., 57, 2603-2612.
[Kumagai 2015] Kumagai, T.; Ozawa, T.; Tanimoto, M.; Noda, M.; Matoba, Y.; Sugiyama, M. High-level heterologous production of D-cycloserine by Escherichia coli (2015), Appl. Environ. Microbiol., 81, 7881-7887 .
[Matoba 2020] Matoba, Y.; Uda, N.; Kudo, M.; Sugiyama, M. Cyclization mechanism catalyzed by an ATP-grasp enzyme essential for D-cycloserine biosynthesis (2020), FEBS J., 287, 2763-2778.